# (Gal)1 (Glc)3 (GlcNAc)1
KEGG glycan G06931

## Properties
- Mass: 869.8
- Composition: (Gal)1 (Glc)3 (GlcNAc)1

## Cross-references
- CCSD
- GlyTouCan: G77302ZI
- JCGGDB: JCGG-STR012823
